3alpha-hydroxysteroid 3-dehydrogenase (Re-specific)
EC 1.1.1.213
Class: Oxidoreductases > Acting on the CH-OH group of donors > With NAD+ or NADP+ as acceptor
Systematic name: 3alpha-hydroxysteroid:NAD(P)+ 3-oxidoreductase (Re-specific)
Also called: 3alpha-hydroxysteroid dehydrogenase; 3alpha-hydroxysteroid:NAD(P)+ 3-oxidoreductase (A-specific); 3alpha-hydroxysteroid 3-dehydrogenase (A-specific)

Reaction:
* a 3alpha-hydroxysteroid + NAD(P)+ = a 3-oxosteroid + NAD(P)H + H+

Reactions in KEGG:
* 6-(1'-Hydroxy-2'-oxopropyl)-tetrahydropterin + NADP+ <=> 6-Pyruvoyltetrahydropterin + NADPH + H+ (R11763)
* Androsterone + NAD+ <=> 5alpha-Androstane-3,17-dione + NADH + H+ (R02476)
* Androsterone + NADP+ <=> 5alpha-Androstane-3,17-dione + NADPH + H+ (R02477)
* 5alpha-Dihydrodeoxycorticosterone + NADPH + H+ <=> Allotetrahydrodeoxycorticosterone + NADP+ (R08955)
* 5alpha-Pregnane-3,20-dione + NADPH + H+ <=> Allopregnanolone + NADP+ (R08957)
* 5alpha-Pregnan-20alpha-ol-3-one + NADPH + H+ <=> 5alpha-Pregnane-3alpha,20alpha-diol + NADP+ (R08960)
* 3alpha-Hydroxysteroid + NAD+ <=> 3-Oxosteroid + NADH + H+ (R10422)
* 3alpha-Hydroxysteroid + NADP+ <=> 3-Oxosteroid + NADPH + H+ (R10423)

Substrates:
* 3alpha-hydroxysteroid; NAD+; NADP+

Products:
* 3-oxosteroid; NADH; NADPH; H+

Pathways:
* Steroid hormone biosynthesis (map00140)
* Folate biosynthesis (map00790)
* Metabolic pathways (map01100)

Comment:
* The enzyme acts on multiple 3alpha-hydroxysteroids. Re-specific with respect to NAD+ or NADP+ [cf. EC 1.1.1.50, 3alpha-hydroxysteroid 3-dehydrogenase (Si-specific)]. Enzymes whose stereo-specificity with respect to NAD+ or NADP+ is not known are described by EC 1.1.1.357, 3alpha-hydroxysteroid 3-dehydrogenase.

Orthologs:
* aldo-keto reductase family 1 member C3 (AKR1C3, K04119): human AKR1C8, AKR1C3
* 3alpha-hydroxysteroid 3-dehydrogenase (AKR1C2, K00089): human AKR1C1, AKR1C2

History:
* EC 1.1.1.213 created 1986, modified 2012

References:
* Bjorkhem I and Danielsson H. Stereochemistry of hydrogen transfer from pyridine nucleotides catalyzed by delta-4-3-oxosteroid 5-beta-reductase and 3-alpha-hydroxysteroid dehydrogenase from rat liver. Eur J Biochem 12:80-4 (1970) PMID:4392180
* TOMKINS GM. A mammalian 3alpha-hydroxysteroid dehydrogenase. J Biol Chem 218:437-47 (1956) PMID:13278351
